Transient receptor potential canonical (TRPC) channels receptor-operated Ca2+ currents (ROCs)
Dynamics of receptor-operated Ca2+ currents through TRPC channels controlled via the PI(4,5)P2-PLC signaling pathway. Masayuki X. Mori, et al. Front Pharmacol. 2015;6:22. PMC4324076, FIGURE 1

Transient receptor potential canonical (TRPC) channels receptor-operated Ca2+ currents (ROCs). (A) Schematic representation of ROCs. Binding of an agonist to a Gq-protein-coupled receptor leads to phospholipase C (PLC) activation. The activated PLC hydrolyzes phosphatidylinositol 4,5-bisphosphate [PI(4,5)P2] to produce of diacylglycerol (DAG) and IP3. DAG and the reduction of PI(4,5)P2 levels directly contribute to TRPC channels activation, while IP3 triggers Ca2+ release from intracellular stores. (B) ROCs through TRPC7 channels. TRPC7 currents were induced using carbachol, a muscarinic receptor agonist (gray line, 100 μM). Left and right panels respectively display currents observed with low and high levels of muscarinic receptor expression (data from ). The vertical and horizontal gray scale bars indicate 200 pA and 15 s, respectively.

Candidate Homo sapiens genes, from OCR of the figure and alias matching: NMUR1, PLCE1, PLCD3, GNAQ, PLCG1, PLCB4, SERPINA4, PLCB1, PLCD1, PLCG2, PLCZ1, CA2, PLCB2, PLCD4, PLCB3
